Reaction: H(+) (MNXM1) [side 1] + ADP (MNXM40333) [side 1] + Westiellamide (MNXM89071) [side 1] + phosphate (MNXM9) [side 1] = ATP (MNXM3) [side 1] + Westiellamide (MNXM89071) [side 2] + H2O (WATER) [side 1]
Mass and charge balanced. Transport between compartments.

The same reaction in each source database:
- ModelSEED: H2O [inside] + ATP [inside] + Westiellamide [outside] = ADP [inside] + Phosphate [inside] + H+ [inside] + Westiellamide [inside]

Names: oligopeptide-transporting ATPase; 3.6.3.23-RXN.ce.metaexp.CPD-10405_CPD-10405; ATP phosphohydrolase (oligopeptide-importing); oligopeptide permease
EC numbers: 3.6.3.23 (Transferred entry: 7.4.2.6)
Source identifiers: ModelSEED rxn18624
MetaNetX MNXR174937
